RHEA:40503: N-[omega-(9R)-hydroperoxy-(10E,12Z)-octadecadienoyloxy]acyl-beta-D-glucosyl-(1<->1)-octadecasphing-4E-enine = a N-[omega-(9R,10R)-epoxy-(13R)-hydroxy-(11E)-octadecenoyloxy]acyl-beta-D-glucosyl-(1<->1)-sphing-4E-enine

Left side:
- N-[omega-(9R)-hydroperoxy-(10E,12Z)-octadecadienoyloxy]acyl-beta-D-glucosyl-(1<->1)-octadecasphing-4E-enine [N-[ω-(9R)-hydroperoxy-(10E,12Z)-octadecadienoyloxy]acyl-β-D-glucosyl-(1↔1)-sphingosine]: CHEBI:134624; formula C43H77NO12R, charge 0; SMILES CCCCC/C=C\C=C\[C@@H](CCCCCCCC(=O)O*C(=O)N[C@@H](CO[C@@H]1O[C@H](CO)[C@@H](O)[C@H](O)[C@H]1O)[C@H](O)/C=C/CCCCCCCCCCCCC)OO
Right side:
- a N-[omega-(9R,10R)-epoxy-(13R)-hydroxy-(11E)-octadecenoyloxy]acyl-beta-D-glucosyl-(1<->1)-sphing-4E-enine [N-[ω-(9R,10R)-epoxy-(13R)-hydroxy-(11E)-octadecenoyloxy]acyl-β-D-glucosyl-(1↔1)-sphingosine]: CHEBI:134626; formula C43H77NO12R, charge 0; SMILES CCCCCCCCCCCCC/C=C/[C@@H](O)[C@H](CO[C@@H]1O[C@H](CO)[C@@H](O)[C@H](O)[C@H]1O)NC(=O)*OC(=O)CCCCCCC[C@H]1O[C@@H]1/C=C/[C@H](O)CCCCC
Reaction SMILES (left to right): CCCCC/C=C\C=C\[C@@H](CCCCCCCC(=O)O*C(=O)N[C@@H](CO[C@@H]1O[C@H](CO)[C@@H](O)[C@H](O)[C@H]1O)[C@H](O)/C=C/CCCCCCCCCCCCC)OO>>CCCCCCCCCCCCC/C=C/[C@@H](O)[C@H](CO[C@@H]1O[C@H](CO)[C@@H](O)[C@H](O)[C@H]1O)NC(=O)*OC(=O)CCCCCCC[C@H]1O[C@@H]1/C=C/[C@H](O)CCCCC
Status: approved, chemically balanced.

Enzymes curated in Swiss-Prot (3 proteins, 3 organisms):
- Homo sapiens (Human): ALOXE3, Hydroperoxide isomerase ALOXE3 (Q9BYJ1; physiological direction left-to-right; experimental; PMID:21558561)
- Mus musculus (Mouse): Aloxe3, Hydroperoxide isomerase ALOXE3 (Q9WV07; physiological direction left-to-right; by similarity)
- Rattus norvegicus (Rat): Aloxe3, Hydroperoxide isomerase ALOXE3 (D3ZKX9; physiological direction left-to-right; by similarity)

Literature: PMID:21558561
